chlortoluron
Sus scrofa, Comparative Toxicogenomics Database, MeSH C007033

Interactions in context:
- CYP2B6B protein results in decreased susceptibility to chlortoluron (PMID 16315095)
- CYP2C49 protein results in decreased susceptibility to chlortoluron (PMID 16315095)
